HRR25 (SGD:S000006125)
Organism: Saccharomyces cerevisiae S288C
Type: Gene Ontology causal activity model

Annotated activities:
- HRR25 acts in regulation of protein localization (input CRZ1) [mutant phenotype: PMID 14597664]
- HRR25 acts in spindle attachment to meiosis I kinetochore [mutant phenotype: PMID 16990132]
- HRR25 acts in regulation of protein localization by the Cvt pathway [mutant phenotype: PMID 24968893]
- HRR25 acts in regulation of autophagosome assembly [mutant phenotype: PMID 26195667]
- HRR25 acts in DNA repair [mutant phenotype: PMID 1887218]
- HRR25 acts in regulation of ER to Golgi vesicle-mediated transport [mutant phenotype: PMID 21532587]
- HRR25 acts in regulation of vesicle fusion with Golgi apparatus [mutant phenotype: PMID 26195667]
- HRR25 acts in ribosomal small subunit biogenesis [mutant phenotype: PMID 16738661]
- HRR25 acts in positive regulation of clathrin-dependent endocytosis [mutant phenotype: PMID 25287303]
- HRR25 acts in ribosomal large subunit biogenesis [mutant phenotype: PMID 18256024]
- HRR25 acts in pexophagy [mutant phenotype: PMID 25287303]
- HRR25 acts in tRNA wobble uridine modification [mutant phenotype: PMID 18755837]
- HRR25 has protein kinase activity [high throughput direct assay: PMID 16319894]
- HRR25 has protein serine/threonine kinase activity; input SEC23 [direct assay: PMID 21532587]
- HRR25 has protein serine/threonine kinase activity; input REC8 [mutant phenotype: PMID 16990132]
- HRR25 has protein serine/threonine kinase activity; input MAM1 [mutant phenotype: PMID 16990132]
- HRR25 has protein serine/threonine kinase activity; input IKI3 [direct assay: PMID 25569479]
- HRR25 has protein serine/threonine kinase activity [direct assay: PMID 1495994]
- HRR25 has protein tyrosine kinase activity; input HRR25 [direct assay: PMID 7803855]
Other statements:
- HRR25 (located in Golgi apparatus) [direct assay: PMID 21532587]
- HRR25 (located in cellular bud neck) [direct assay: PMID 17461799]
- HRR25 (located in cellular bud tip) [direct assay: PMID 14597664]
- HRR25 (located in chromosome, centromeric region) [direct assay: PMID 16990132]
- HRR25 (located in cytoplasm) [high throughput direct assay: PMID 24390141]
- HRR25 (located in cytosol) [high throughput direct assay: PMID 26928762]
- HRR25 (located in nucleus) [direct assay: PMID 8034689]
- HRR25 (located in plasma membrane) [direct assay: PMID 8034689]
- HRR25 (located in spindle pole body) [direct assay: PMID 17461799]
- HRR25 (part of monopolin complex) [mutant phenotype: PMID 16990132]